GDP-mannose 5-epimerase
KEGG reaction R07672

[Equation]
GDP-mannose <=> GDP-L-gulose

[Compounds]
- GDP-mannose (C00096, C16H25N5O16P2)
- GDP-L-gulose (C15925, C16H25N5O16P2)

[Substrate-product pairs]
- GDP-mannose / GDP-L-gulose (RC01780)

[Pathways]
- Ascorbate and aldarate metabolism (map00053)
- Amino sugar and nucleotide sugar metabolism (map00520)
- Metabolic pathways (map01100)
- Biosynthesis of nucleotide sugars (map01250)

[Enzymes]
- GDP-mannose 3,5-epimerase (EC 5.1.3.18)

[Orthologs]
- GDP-D-mannose 3', 5'-epimerase (GME, K10046): Arabidopsis GME

[Cross-references]
- RHEA: 63803
